# rno-miR-195-3p

Organism: Rattus norvegicus
Source: miRTarBase
Content: experimentally tested microRNA to target interactions; genes are those of the organism named

Repressed targets with strong evidence (1):
- Fasn (fatty acid synthase): Luciferase reporter assay, Microarray, qRT-PCR, Western blotting (site UUUCACAUUGUUAUGCUGCUA); PMID 33819184
